L-arginine biosynthesis in Methanosarcina barkeri (strain Fusaro / DSM 804)

Class: Amino-acid biosynthesis

Sub-pathway: N(2)-acetyl-L-ornithine from L-glutamate
Step 2 of 4: Acetylglutamate kinase, gene argB (Mbar_A1181), UniProt Q46D93, EC 2.7.2.8
  N-acetyl-L-glutamate + ATP = N-acetyl-L-glutamyl 5-phosphate + ADP [RHEA:14629]
  Location: Cytoplasm
  Function: Catalyzes the ATP-dependent phosphorylation of N-acetyl-L-glutamate.
  Evidence for the pathway: by sequence model
Step 3 of 4: N-acetyl-gamma-glutamyl-phosphate reductase, gene argC (Mbar_A2001), UniProt Q46B07, EC 1.2.1.38
  N-acetyl-L-glutamate 5-semialdehyde + phosphate + NADP(+) = N-acetyl-L-glutamyl 5-phosphate + NADPH + H(+) [RHEA:21588]
  Location: Cytoplasm
  Evidence for the pathway: by sequence model

Sub-pathway: carbamoyl phosphate from bicarbonate
Step 1 of 1: Carbamoyl phosphate synthase large chain, gene carB (Mbar_A2374), UniProt Q469Z7, EC 6.3.4.16, 6.3.5.5
  hydrogencarbonate + L-glutamine + 2 ATP + H2O = carbamoyl phosphate + L-glutamate + 2 ADP + phosphate + 2 H(+) [RHEA:18633]
  hydrogencarbonate + NH4(+) + 2 ATP = carbamoyl phosphate + 2 ADP + phosphate + 2 H(+) [RHEA:18029]
  Cofactors: Mg(2+), Mn(2+)
  Function: Large subunit of the glutamine-dependent carbamoyl phosphate synthetase (CPSase). CPSase catalyzes the formation of carbamoyl phosphate from the ammonia moiety of glutamine, carbonate, and phosphate donated by ATP, constituting the first step of 2 biosynthetic pathways, one leading to arginine and/or urea and the other to pyrimidine nucleotides. The large subunit (synthetase) binds the substrates ammonia (free or transferred from glutamine from the small subunit), hydrogencarbonate and ATP and carries out an ATP-coupled ligase reaction, activating hydrogencarbonate by forming carboxy phosphate which reacts with ammonia to form carbamoyl phosphate.
  Evidence for the pathway: by sequence model

Sub-pathway: L-arginine from L-ornithine and carbamoyl phosphate
Step 1 of 3: Ornithine carbamoyltransferase, gene argF (Mbar_A3512), UniProt Q465R0, EC 2.1.3.3
  carbamoyl phosphate + L-ornithine = L-citrulline + phosphate + H(+) [RHEA:19513]
  Location: Cytoplasm
  Evidence for the pathway: by sequence model
Step 2 of 3: Argininosuccinate synthase, gene argG (Mbar_A2373), UniProt Q469Z8, EC 6.3.4.5
  L-citrulline + L-aspartate + ATP = 2-(N(omega)-L-arginino)succinate + AMP + diphosphate + H(+) [RHEA:10932]
  Location: Cytoplasm
  Evidence for the pathway: by sequence model
Step 3 of 3: Argininosuccinate lyase, gene argH (Mbar_A0004), UniProt Q46GJ5, EC 4.3.2.1
  2-(N(omega)-L-arginino)succinate = fumarate + L-arginine [RHEA:24020]
  Location: Cytoplasm
  Evidence for the pathway: by sequence model
